Pathway figure: Breast cancer cell-based pathobiochemical pathways showing LPHN-induced activation of PKCA, which triggers the translocation of Tim-3 and galectin-9 onto the cell surface which is required for immune escape
Paper: The Tim-3-Galectin-9 Pathway and Its Regulatory Mechanisms in Human Breast Cancer. Inna M. Yasinska, et al. Front Immunol. 2019;10:1594. PMC6637653, Figure 7
Text mining of the figure suggests these Homo sapiens genes: FLRT3, GIP, SNAR-E

Caption: Breast cancer cell-based pathobiochemical pathways showing LPHN-induced activation of PKCα, which triggers the translocation of Tim-3 and galectin-9 onto the cell surface which is required for immune escape. The interaction of FLRT3 with LPHN isoform leads to the activation of PKCα, most likely through the classic Gq/PLC/Ca2+pathway. Ligand-bound LPHN activates Gq, which in turn stimulates PLC. This leads to phosphatidyl-inositol-bisphosphate (PIP2) degradation and production of inositol-trisphospate (IP3) and diacylglycerol (DAG). PKCα is then activated by DAG and cytosolic Ca2+. PKCα provokes the formation of SNARE complexes that tether vesicles to the plasma membrane. Galectin-9 impairs the cancer cell killing activity of cytotoxic T cells (and other cytotoxic lymphocytes). Possible (not directly confirmed) interactions of galectin-9 with glycoside component and T cell receptor (TCR)/CD8, with MHC I, and antigen are highlighted with question mark “?” to indicate the fact that it is a hypothetic interaction, since TALL-104 cells used in the study kill tumor cells in MHC-independent manner ().
